Action Tremor
Organism: Homo sapiens
Source: DisGeNet, disease

Members (9):
ACHE, ADORA2A, ADRB2, ATP7A, CHRM4, CYP2D6, HTR1A, SCN8A, TRH